Medermycin (cpd09189) in ModelSEED biochemistry

formula C24H28NO8, charge 1, mass 300.0; SMILES C[C@H]1O[C@@H]2CC(=O)O[C@@H]2C2=C1C(=O)c1c(ccc([C@H]3C[C@@H]([NH+](C)C)[C@H](O)[C@@H](C)O3)c1O)C2=O; InChIKey NYJGMJFBEVSQNN-CNRHASOASA-O

KEGG C12437; MetaCyc CPD-19414

Consumed in:
- H+ + Medermycin => Dihydrokalafungin (rxn04530)
- O2 + FMNH2 + Medermycin => H2O + FMN + mederrhodin A (rxn44791)